MNXR149897: isoflavone 7-O-methyltransferase

Reaction: S-adenosyl-L-homocysteine + H(+) + a 7-methoxyisoflavone = S-adenosyl-L-methionine + a 7-hydroxyisoflavone
Mass and charge balanced.
Compounds:
- S-adenosyl-L-homocysteine (MNXM1102167; chebi:57856), C14H20N6O5S, charge 0, SMILES NC1=NC=NC2=C1N=CN2[C@@H]1O[C@H](CSCC[C@H]([NH3+])C(=O)[O-])[C@@H](O)[C@H]1O
- H(+) (MNXM1; mnx:PROTON), H, charge 1, SMILES [H+]
- a 7-methoxyisoflavone (MNXM738195; metacycM:7-methoxyisoflavones), C16H6O3*8, charge 0, SMILES [*]C1=CC(C2C(=O)C3=C([*])C([*])=C(OC)C([*])=C3OC2[*])=C([*])C([*])=C1[*]
- S-adenosyl-L-methionine (MNXM1363767; chebi:59789), C15H23N6O5S, charge 1, SMILES C[S+](CC[C@H]([NH3+])C(=O)[O-])C[C@H]1O[C@@H](N2C=NC3=C2N=CN=C3N)[C@H](O)[C@@H]1O
- a 7-hydroxyisoflavone (MNXM734634; metacycM:7-hydroxyisoflavones), C15H4O3*8, charge 0, SMILES [*]C1=CC(C2C(=O)C3=C([*])C([*])=C(O)C([*])=C3OC2[*])=C([*])C([*])=C1[*]
EC numbers: 2.1.1.150 (isoflavone 7-O-methyltransferase)

The same reaction in each source database:
- MetaCyc RXN-6241: S-adenosyl-L-methionine + a 7-hydroxyisoflavone => S-adenosyl-L-homocysteine + a 7-methoxyisoflavone + H+
